L-Idonate (cpd00573) in ModelSEED biochemistry

formula C6H11O7, charge -1, mass 195.0; SMILES O=C([O-])[C@H](O)[C@@H](O)[C@H](O)[C@@H](O)CO; InChIKey RGHNJXZEOKUKBD-SKNVOMKLSA-M

Synonyms: (R)-idonate; L-idonic acid

KEGG C00770; MetaCyc L-IDONATE; ChEBI 17796; BiGG idon__L

Formed in:
- NADH + H+ + 2-Dehydro-L-gulonate <=> NAD + L-Idonate (rxn07969, EC 1.1.1.-)
- NADPH + H+ + 2-Dehydro-L-gulonate <=> NADP + L-Idonate (rxn07970, EC 1.1.1.-, 1.1.1.215)
- H+ [outside] + L-Idonate [outside] <=> H+ [inside] + L-Idonate [inside] (rxn08742, EC 3.6.3.-)
- L-Idonate [inside] <=> L-Idonate [outside] (rxn08743)
- H+ + L-Sorbosonate + NADH-P-OR-NOP <=> L-Idonate + NAD-P-OR-NOP (rxn22393, EC 1.1.1.-)
Consumed in:
- NAD + L-Idonate <=> NADH + H+ + 5-Dehydrogluconate (rxn03953, EC 1.1.1.264, 1.1.1.366)
- NADP + L-Idonate <=> NADPH + H+ + 5-Dehydrogluconate (rxn03954, EC 1.1.1.128, 1.1.1.264)
- NADP + L-Idonate <=> NADPH + H+ + L-Sorbosonate (rxn14148)
- NADP + L-Idonate <=> NADPH + H+ + 2-Dehydro-D-galactonate (rxn15834, EC 1.1.1.215)
- NADP + L-Idonate <=> NADPH + H+ + 2-Dehydro-D-gluconate (rxn15835, EC 1.1.1.-, 1.1.1.215)
- L-Idonate + NAD-P-OR-NOP <=> H+ + 5-Dehydrogluconate + NADH-P-OR-NOP (rxn16877, EC 1.1.1.264)
- NAD + L-Idonate <=> NADH + H+ + L-Sorbosonate (rxn49805)